Left side:
- D-serine [D-serine zwitterion]: CHEBI:35247; formula C3H7NO3, charge 0; SMILES [NH3+][C@H](CO)C(=O)[O-]
Right side:
- 2-aminoprop-2-enoate [2-ammonioprop-2-enoate]: CHEBI:76565; formula C3H5NO2, charge 0; SMILES C=C([NH3+])C(=O)[O-]
- H2O [water]: CHEBI:15377; formula H2O, charge 0; SMILES O
Reaction SMILES (left to right): [NH3+][C@H](CO)C(=O)[O-]>>C=C([NH3+])C(=O)[O-].[H]O[H]
Status: approved, chemically balanced.

Enzymes curated in Swiss-Prot (9 proteins, 9 organisms):
- Dictyostelium discoideum (Social amoeba): srr, Serine racemase (Q54HH2; experimental; PMID:32474107)
- Arabidopsis thaliana (Mouse-ear cress): SR, Serine racemase (Q2PGG3; by similarity)
- Bos taurus (Bovine): SRR, Serine racemase (A0JNI4; by similarity)
- Homo sapiens (Human): SRR, Serine racemase (Q9GZT4; by similarity)
- Mus musculus (Mouse): Srr, Serine racemase (Q9QZX7; by similarity)
- Oryza sativa subsp. indica (Rice): OsI_16936, Serine racemase (A2XWA9; by similarity)
- Oryza sativa subsp. japonica (Rice): SERR, Serine racemase (Q7XSN8; by similarity)
- Rattus norvegicus (Rat): Srr, Serine racemase (Q76EQ0; by similarity)
- Schizosaccharomyces pombe (strain 972 / ATCC 24843) (Fission yeast): sry1, Serine racemase (O59791; by similarity)

Literature: PMID:5327100, PMID:12999751

These participants make up RHEA:43008: D-serine = 2-aminoprop-2-enoate + H2O
Cross-references: EcoCyc RXN-15581; MetaCyc RXN-15581
Comment: RHEA:43008 part of RHEA:13977
